4-hydroxybenzoate polyprenyltransferase
Rhea reaction RHEA:44564

Enzyme classification: EC 2.5.1.39, 4-hydroxybenzoate polyprenyltransferase
Equation: all-trans-decaprenyl diphosphate + 4-hydroxybenzoate = 4-hydroxy-3-(all-trans-decaprenyl)benzoate + diphosphate
Left side:
- all-trans-decaprenyl diphosphate [all-trans-decaprenyl diphosphate(3−)]: CHEBI:60721; formula C50H81O7P2, charge -3; SMILES CC(C)=CCC/C(C)=C/CC/C(C)=C/CC/C(C)=C/CC/C(C)=C/CC/C(C)=C/CC/C(C)=C/CC/C(C)=C/CC/C(C)=C/CC/C(C)=C/COP(=O)([O-])OP(=O)([O-])[O-]
- 4-hydroxybenzoate: CHEBI:17879; formula C7H5O3, charge -1; SMILES O=C([O-])c1ccc(O)cc1
Right side:
- 4-hydroxy-3-(all-trans-decaprenyl)benzoate [4-hydroxy-3-all-trans-decaprenylbenzoate]: CHEBI:84503; formula C57H85O3, charge -1; SMILES CC(C)=CCC/C(C)=C/CC/C(C)=C/CC/C(C)=C/CC/C(C)=C/CC/C(C)=C/CC/C(C)=C/CC/C(C)=C/CC/C(C)=C/CC/C(C)=C/Cc1cc(C(=O)[O-])ccc1O
- diphosphate [diphosphate(3−)]: CHEBI:33019; formula HO7P2, charge -3; SMILES O=P([O-])([O-])OP(=O)([O-])O
Reaction SMILES (left to right): CC(C)=CCC/C(C)=C/CC/C(C)=C/CC/C(C)=C/CC/C(C)=C/CC/C(C)=C/CC/C(C)=C/CC/C(C)=C/CC/C(C)=C/CC/C(C)=C/COP(=O)([O-])OP(=O)([O-])[O-].O=C([O-])C1=CC=C(O)C=C1>>CC(C)=CCC/C(C)=C/CC/C(C)=C/CC/C(C)=C/CC/C(C)=C/CC/C(C)=C/CC/C(C)=C/CC/C(C)=C/CC/C(C)=C/CC/C(C)=C/CC1=CC(C(=O)[O-])=CC=C1O.O=P([O-])([O-])OP(=O)([O-])O
Status: approved, chemically balanced.
Gene Ontology function: GO:0008412 4-hydroxybenzoate polyprenyltransferase activity
Cross-references: Reactome R-HSA-2162192.5; MetaCyc RXN-9230
Specific form of: an all-trans-polyprenyl diphosphate + 4-hydroxybenzoate = a 4-hydroxy-3-(all-trans-polyprenyl)benzoate + diphosphate (RHEA:44504)

Enzymes curated in Swiss-Prot (11 proteins, 8 organisms):
- Danio rerio (Zebrafish) (Brachydanio rerio): ubiad1, UbiA prenyltransferase domain-containing protein 1 (E7FB98; physiological direction left-to-right; experimental; PMID:23374346)
- Homo sapiens (Human): COQ2, 4-hydroxybenzoate polyprenyltransferase, mitochondrial (Q96H96; physiological direction left-to-right; experimental; PMID:15153069, PMID:16400613, PMID:17374725, PMID:20526342); UBIAD1, UbiA prenyltransferase domain-containing protein 1 (Q9Y5Z9; physiological direction left-to-right; curator inference; PMID:23374346)
- Ailuropoda melanoleuca (Giant panda): UBIAD1, UbiA prenyltransferase domain-containing protein 1 (D2HKB0; physiological direction left-to-right; by similarity)
- Bos taurus (Bovine): COQ2, 4-hydroxybenzoate polyprenyltransferase, mitochondrial (Q2KIQ4; physiological direction left-to-right; by similarity)
- Gallus gallus (Chicken): UBIAD1, UbiA prenyltransferase domain-containing protein 1 (Q5ZKS8; physiological direction left-to-right; by similarity)
- Mus musculus (Mouse): Coq2, 4-hydroxybenzoate polyprenyltransferase, mitochondrial (Q66JT7; physiological direction left-to-right; curator inference; PMID:20526342); Ubiad1, UbiA prenyltransferase domain-containing protein 1 (Q9DC60; physiological direction left-to-right; by similarity)
- Rattus norvegicus (Rat): Ubiad1, UbiA prenyltransferase domain-containing protein 1 (D3ZG27; physiological direction left-to-right; by similarity); Coq2, 4-hydroxybenzoate polyprenyltransferase, mitochondrial (Q499N4; physiological direction left-to-right; by similarity)
- Xenopus tropicalis (Western clawed frog) (Silurana tropicalis): ubiad1, UbiA prenyltransferase domain-containing protein 1 (Q28HR4; physiological direction left-to-right; by similarity)

Literature: PMID:17482885, PMID:16501255, PMID:24911838, PMID:15153069
